# trans-Geranyl-CoA <=> Geranoyl-CoA
KEGG reaction R08098

Equation:
trans-Geranyl-CoA <=> Geranoyl-CoA

Compounds:
- Geranoyl-CoA (C01920, C31H50N7O17P3S)
- trans-Geranyl-CoA (C16465, C31H50N7O17P3S)

Substrate-product pairs:
- Geranoyl-CoA / trans-Geranyl-CoA (RC01894)

Pathways:
- Pinene, camphor and geraniol degradation (map00907)
- Microbial metabolism in diverse environments (map01120)

Enzymes:
- (EC 5.2.1.-)

Comment:
- trans-geranyl-CoA isomerase
